# EMX1
Organism: Homo sapiens
Identifier: Q04741
Protein name: Homeobox protein EMX1

Regulation collected from pathway and interaction resources:
1. hsa-miR-497 targets the mRNA of EMX1 [miRTarBase; PMID 31481972]

Intercellular roles and location: intracellular